Curated chemical-gene interactions, Comparative Toxicogenomics Database
Organism: Rattus norvegicus

The compound results in increased expression of mRNA:
- Cyp1a1 (PMID 18418879)
- Cyp1a2 (PMID 26845733)
- Gstp1 (PMID 2563599)
- Nqo1 (PMID 23289503)

The compound results in increased expression of protein:
- Cyp1a1 (PMID 18418879)

The compound results in decreased activity of protein:
- Cyp2c11 (PMID 26845733)

Interactions in context:
- CYB5A protein promotes the reaction [CYP1A1 protein results in increased oxidation of the compound] (PMID 17159775)
- [the compound co-treated with aristolochic acid I] results in increased expression of CYP1A1 mRNA (PMID 26845733)
- the compound promotes the reaction [aristolochic acid I results in increased expression of and results in increased activity of CYP1A1 protein] (PMID 26845733)
- the compound results in increased expression of and results in increased activity of CYP1A1 protein (PMID 23289503)
- [CYP1A1 protein co-treated with POR protein] results in increased metabolism of the compound (PMID 24530354)
- CYP1A1 protein results in increased metabolism of and results in increased activity of the compound (PMID 12384524)
- CYP1A1 protein results in increased oxidation of the compound (PMID 17159775)
- the compound affects the expression of and affects the activity of CYP1A2 protein (PMID 26845733)
- [the compound co-treated with aristolochic acid I] results in increased expression of CYP1A2 mRNA (PMID 26845733)
- [aristolochic acid I co-treated with the compound] results in increased expression of and results in increased activity of CYP1A2 protein (PMID 26845733)
- [aristolochic acid I co-treated with the compound] results in decreased activity of CYP2C11 protein (PMID 26845733)
- [the compound co-treated with aristolochic acid I] results in increased expression of NQO1 mRNA (PMID 26845733)
- the compound results in increased expression of and results in increased activity of NQO1 protein (PMID 23289503, 26845733)
- [aristolochic acid I co-treated with the compound] results in increased expression of and results in increased activity of NQO1 protein (PMID 26845733)

Compound: 1-phenylazo-2-naphthol (MeSH C024336)
